Reaction: 1,2-Diacyl-sn-glycerol(14:0/20:5(5Z,8Z,11Z,14Z,17Z)) (MNXM1091508) + Phosphatidylcholine(18:2(9Z,12Z)/22:6(4Z,7Z,10Z,13Z,16Z,19Z)) (MNXM1093791) = 1-18:2(9Z,12Z)-2-lysophosphatidylcholine (MNXM1091653) + Triacylglycerol (14:0/20:5(5Z,8Z,11Z,14Z,17Z)/22:6(4Z,7Z,10Z,13Z,16Z,19Z)) (MNXM1094170)
Not balanced or not checked.

The same reaction in each source database:
- BiGG: 1-18:2(9Z,12Z)-2-lysophosphatidylcholine + Triacylglycerol (14:0/20:5(5Z,8Z,11Z,14Z,17Z)/22:6(4Z,7Z,10Z,13Z,16Z,19Z)) = 1,2-Diacyl-sn-glycerol(14:0/20:5(5Z,8Z,11Z,14Z,17Z)) + Phosphatidylcholine(18:2(9Z,12Z)/22:6(4Z,7Z,10Z,13Z,16Z,19Z))

Names: Phospholipid: diacylglycerol acyltransferase (14:0/20:5(5Z,8Z,11Z,14Z,17Z)/22:6(4Z,7Z,10Z,13Z,16Z,19Z))

Source identifiers: BiGG PLDAGAT_MYRS_EPA_DHA_PC_8_c
MetaNetX MNXR161619
